Text mining of the figure suggests these Homo sapiens genes: PGP, RHOA, OTP

Caption: A. The accelerated Mev pathway in MDR+ cells leads to the constitutive activation of Ras/ERK1-2 and RhoA/RhoA kinase downstream signalling pathways which culminates into HIF-1α activation and plasma membrane Pgp expression. The higher amounts of plasma membrane-associated cholesterol in MDR+ cells also contribute to the functional Pgp activation. The higher efficiency to extrude Dox protects MDR+ cells from cytotoxicity and ICD epitomized by CRT exposure on the cell surface. B. By inhibiting the Mev pathway, ZA downregulates the Ras/ERK1-2 and RhoA/RhoA kinase signalling pathways, and decreases the HIF-1α-induced transcription of Pgp. As a result, Dox accumulates inside MDR+ cells at sufficient amounts to induce cytotoxicity and promote CRT exposure, turning the phenotype of these cells from a chemoimmunoresistant phenotype into a chemoimmunosensitive phenotype.
Paper: Zoledronic Acid Restores Doxorubicin Chemosensitivity and Immunogenic Cell Death in Multidrug-Resistant Human Cancer Cells. Chiara Riganti, et al. PLoS One. 2013;8(4):e60975. PMC3625183, F7
Pathway figure: Zoledronic Acid Restores Doxorubicin Chemosensitivity and Immunogenic Cell Death in Multidrug-Resistant Human Cancer Cells
